MNXR154094: reaction in the MetaNetX namespace

Reaction: 6'-beta-hydroxy-methyl-simvastatin-lactone form (MNXM744465) [side 1] = 6'-beta-hydroxy-methyl-simvastatin-lactone form (MNXM744465) [side 2]
Mass and charge balanced. Transport between compartments.

The same reaction in each source database:
- BiGG 6HMSMVitr: 6'-beta-hydroxy-methyl-simvastatin-lactone form [endoplasmic reticulum] = 6'-beta-hydroxy-methyl-simvastatin-lactone form [cytosol]
- VMH 6HMSMVitr: 6-beta-hydroxy-methyl-simvastatin-lactone form [cytosol] => 6-beta-hydroxy-methyl-simvastatin-lactone form [endoplasmic reticulum]
